Pathway figure: Signaling pathway of DZBTS in improving spermatogenic function
Paper: Duzhong Butiansu Prescription Improves Heat Stress-Induced Spermatogenic Dysfunction by Regulating Sperm Formation and Heat Stress Pathway. Ying Hou, et al. Evid Based Complement Alternat Med. 2020;2020:6723204. PMC7063193, F7
Possible Homo sapiens genes, matched automatically to the figure's text: CGA, FSHB, SOD2, SOD1, SOD3, LHB, AR, HSF1
